Reaction: 3R 3 Hydroxypalmitoyl acyl carrier protein + NADP(+) = 3 Oxohexadecanoyl acp + NADPH
Not balanced or not checked.
Compounds:
- 3R 3 Hydroxypalmitoyl acyl carrier protein (MNXM1091824; biggM:3hpaacp)
- NADP(+) (MNXM5; chebi:58349), C21H25N7O17P3, charge -3, SMILES NC(=O)C1=CC=C[N+]([C@@H]2O[C@H](COP(=O)([O-])OP(=O)([O-])OC[C@H]3O[C@@H](N4C=NC5=C4N=CN=C5N)[C@H](OP(=O)([O-])[O-])[C@@H]3O)[C@@H](O)[C@H]2O)=C1
- 3 Oxohexadecanoyl acp (MNXM1091928; biggM:3oxhdacp)
- NADPH (MNXM738702; chebi:57783), C21H26N7O17P3, charge -4, SMILES NC(=O)C1=CN([C@@H]2O[C@H](COP(=O)([O-])OP(=O)([O-])OC[C@H]3O[C@@H](N4C=NC5=C4N=CN=C5N)[C@H](OP(=O)([O-])[O-])[C@@H]3O)[C@@H](O)[C@H]2O)C=CC1

The same reaction in each source database:
- BiGG: Nicotinamide adenine dinucleotide phosphate + 3R  3 Hydroxypalmitoyl acyl carrier protein = H+ + Nicotinamide adenine dinucleotide phosphate - reduced + 3 Oxohexadecanoyl acp

Names: 3R 3 Hydroxypalmitoyl acyl carrier proteinNADP oxidoreductase

Source identifiers: BiGG HHDR7
MetaNetX MNXR158172
